MNXR196386: 6-oxocyclohex-1-ene-1-carbonyl-CoA hydro-lyase (2-hydroxy-6-oxocyclohexane-1-carbonyl-CoA-forming)

Reaction: 6-Oxo-2-hydroxycyclohexane-1-carboxyl-CoA = 6-oxocyclohex-1-ene-1-carbonyl-CoA + H2O
Mass and charge balanced.
Compounds:
- 6-Oxo-2-hydroxycyclohexane-1-carboxyl-CoA (MNXM1372009; seedM:cpd06717), C28H40N7O19P3S, charge -4, SMILES CC(C)(COP(=O)([O-])OP(=O)([O-])OC[C@H]1O[C@@H](N2C=NC3=C(N)N=CN=C32)[C@H](O)[C@@H]1OP(=O)([O-])[O-])[C@@H](O)C(=O)NCCC(=O)NCCSC(=O)C1=C(O)CCCC1O
- 6-oxocyclohex-1-ene-1-carbonyl-CoA (MNXM738177; chebi:76526), C28H38N7O18P3S, charge -4, SMILES CC(C)(COP(=O)([O-])OP(=O)([O-])OC[C@H]1O[C@@H](N2C=NC3=C2N=CN=C3N)[C@H](O)[C@@H]1OP(=O)([O-])[O-])[C@@H](O)C(=O)NCCC(=O)NCCSC(=O)C1=CCCCC1=O
- H2O (WATER; mnx:WATER), H2O, charge 0, SMILES [H]O[H]

The same reaction in each source database:
- ModelSEED rxn40437 (6-oxocyclohex-1-ene-1-carbonyl-CoA hydro-lyase (2-hydroxy-6-oxocyclohexane-1-carbonyl-CoA-forming)): H2O + 6-Ketoxycyclohex-1-ene-1-carboxyl-CoA = 6-Oxo-2-hydroxycyclohexane-1-carboxyl-CoA
